5'-adenylyl sulfate(2-) (Homo sapiens): relations recorded in Recon X
These relations were computed from reaction records, so a cited paper may support only one of the underlying steps.

5'-adenylyl sulfate(2-) is produced from 3'-phosphonato-5'-adenylyl sulfate(4-) [PMID 10224133]; sulfate [PMID 9576487, 9668121, 9771708, 11931637, 12716056].
5'-adenylyl sulfate(2-) is used to produce 3'-phosphonato-5'-adenylyl sulfate(4-) [PMID 9576487, 9668121, 9771708, 11931637, 12716056].